Pathway figure: Association of the canonical interferon pathway with the IRF5 haplotype
Paper: Effects of IRF5 Lupus Risk Haplotype on Pathways Predicted to Influence B Cell Functions. Joel M. Guthridge, et al. J Biomed Biotechnol. 2012;2012:594056. PMC3304673, F1
Automatic matches of the figure's words to Homo sapiens gene names (unchecked): IFNG, IFNAR2, JAK1, JAK2, TYK2, STAT2, IFITM1, MX1, IFIT3, IRF9, STAT1

Caption: Association of the canonical interferon pathway with the IRF5 haplotype. Naïve B cells were either exposed to EBV for 16 hours or left unstimulated. Whole-genome expression levels were compared between cells with the risk and protective haplotypes using the Illumina platform. Significant association of the data set with the canonical IFN pathway was discovered using Ingenuity Pathway Analysis (P < 0.01). Interactions between genes in the interferon pathway based on Ingenuity Pathway Analysis are shown for both the unstimulated (a) and the EBV-infected conditions (b). Blue gene symbols represent genes with relatively lower expression in the cells with the risk haplotype, while genes with red shading are upregulated in the risk cells. IFIT3: IFN-induced protein with tetratricopeptide repeats 3, SOCS: suppressor of cytokine signaling.
